A KEGG ortholog group

## Pathways
- Regulation of actin cytoskeleton (map04810)
- Cytoskeleton in muscle cells (map04820)

## Diseases
- Auditory neuropathy (H02339)

## Functional classification
- KEGG Orthology (KO) > Brite Hierarchies > Protein families: signaling and cellular processes > Cytoskeleton proteins
- Cytoskeleton proteins > Eukaryotic cytoskeleton proteins > Actin filaments / Microfilaments > Actin-binding proteins > Formins

The ortholog described above: diaphanous 3
KEGG ortholog K05745
Symbol: DIAPH3, DRF3

## Genes in model organisms
- Homo sapiens (human): DIAPH3
- Mus musculus (house mouse): Diaph3
- Rattus norvegicus (rat): Diaph3

## References
- Schoen CJ et al. Increased activity of Diaphanous homolog 3 (DIAPH3)/diaphanous causes hearing defects in humans with auditory neuropathy and in Drosophila. Proc Natl Acad Sci U S A 107:13396-401 (2010) PMID:20624953
- Tominaga T et al. Diaphanous-related formins bridge Rho GTPase and Src tyrosine kinase signaling. Mol Cell 5:13-25 (2000) PMID:10678165
